MNXR96339: Butanol transport via proton symport (periplasm)

Reaction: PMF [side 1] + butan-1-ol [side 1] = PMF [side 2] + butan-1-ol [side 2]
Mass and charge balanced. Transport between compartments.
Compounds:
- PMF (MNXM01; mnx:PMF), H, charge 1, SMILES [H+]
- butan-1-ol (MNXM3230; chebi:28885), C4H10O, charge 0, SMILES CCCCO

The same reaction in each source database:
- BiGG BTOHt2rpp (Butanol transport via proton symport (periplasm)): H+ [cytosol] + Butanol [cytosol] = H+ [periplasm] + Butanol [periplasm]
- VMH BTOHt2r: h [extracellular] + butanol [extracellular] => h [cytosol] + butanol [cytosol]
- VMH BTOHt2rpp: h [periplasm] + butanol [periplasm] => h [cytosol] + butanol [cytosol]
